Coenzyme A biosynthesis in Azobacteroides pseudotrichonymphae genomovar. CFP2

Class: Cofactor biosynthesis

Sub-pathway: CoA from (R)-pantothenate
Step 1 of 5: Type III pantothenate kinase, gene coaX (CFPG_023), UniProt B6YQ14, EC 2.7.1.33
  (R)-pantothenate + ATP = (R)-4'-phosphopantothenate + ADP + H(+) [RHEA:16373]
  Cofactors: NH4(+), K(+)
  Location: Cytoplasm
  Function: Catalyzes the phosphorylation of pantothenate (Pan), the first step in CoA biosynthesis.
  Evidence for the pathway: by sequence model
